Ligand: B-9858
Type: peptide

Targets:
1. B1 receptor [BDKRB1] (antagonist; pA2 9.2; human; PMID 9650825)
2. B1 receptor [Bdkrb1] (antagonist; pKi 8.4-8.7; rat; PMID 10422787)
3. B1 receptor [BDKRB1] (antagonist; pKi 8.7-10.4; human; PMID 10422787, 9276157, 8995263)
4. B1 receptor [Bdkrb1] (antagonist; pKi 8.3; mouse; PMID 9276157)